A human disease entry

[Genes]
  RSPO4 (R-spondin 4)

This disease is Anonychia congenita.
KEGG disease H00683
Category: Congenital malformation

Nonsyndromic anonychia is a condition in which the nails of the fingers and toes are congenitally absent without significant bone anomalies. The teeth and hair are normal. Mutation in RSPO4, a Wnt-signaling component, has been identified.

[Parent group]
  Nonsyndromic congenital nail disorder

[Classification]
  Human diseases in ICD-11 classification > 14 Diseases of the skin > Genetic and developmental disorders affecting the skin > EC22  Genetic defects of nails or nail growth

[Cross-references]
  ICD-11: EC22.0
  MeSH: C536377
  OMIM: 206800

[References]
  LITTMAN A and LEVIN S. ANONYCHIA AS A RECESSIVE AUTOSOMAL TRAIT IN MAN. J Invest Dermatol 42:177-8 (1964) doi:10.1038/jid.1964.37
  Al Hawsawi K et al. Anonychia congenita totalis: a case report and review of the literature. Int J Dermatol 41:397-9 (2002) doi:10.1046/j.1365-4362.2002.01535_1.x
  Bergmann C et al. Mutations in the gene encoding the Wnt-signaling component R-spondin 4 (RSPO4) cause autosomal recessive anonychia. Am J Hum Genet 79:1105-9 (2006) doi:10.1086/509789
